A human disease entry

## Genes
  ACTH-R (deletion) (melanocortin 2 receptor)
  GNAI2 (mutation) (G protein subunit alpha i2)
  N-ras (mutation) (NRAS proto-oncogene, GTPase)
  IGF II (overexpression) (insulin like growth factor 2)
  p53 (LOH, mutation) (tumor protein p53)
  p16/INK4A (LOH, low expression) (cyclin dependent kinase inhibitor 1C)
  MEN1 (LOH, mutation) (menin 1)

## Pathways
  Aldosterone synthesis and secretion (hsa04925)

## Drugs
  Mitotane

The disease described above: Adrenal carcinoma
KEGG disease H00033
Category: Cancer

Adrenocortical carcinoma (ACC) is a rare endocrine malignancy defined by a heterogeneous clinical presentation, dismal prognosis, and lack of effective therapeutic regimens. The incidence of ACC ranges from 0.5 to 2 cases per million people per year, accounting for 0.02% of all reported cancers. Unfortunately, most patients present with metastatic disease which reduces the 5 year survival rate to less than 10%. Oncogenes and tumor-suppressor genes involved in adrenal carcinomas include mutations in the p53 tumor-suppressor gene and rearrangements of the chromosomal locus 11p15.5 associated with IGF II hyperexpression. Deletions of the ACTH receptor gene have recently been found in undifferentiated adenomas and in aggressive ACCs.

## Subgroups
  Adrenocortical carcinoma, hereditary

## Classification
  Human diseases in ICD-11 classification > 02 Neoplasms > Malignant neoplasms, except primary neoplasms of lymphoid, haematopoietic, central nervous system or related tissues > Malignant neoplasms, stated or presumed to be primary, of specified sites, except of lymphoid, haematopoietic, central nervous system or related tissues > Malignant neoplasms of endocrine glands > 2D11  Malignant neoplasms of adrenal gland

## Cross-references
  ICD-11: 2D11
  MeSH: D000306
  OMIM: 202300

## References
  Barlaskar FM and Hammer GD. The molecular genetics of adrenocortical carcinoma. Rev Endocr Metab Disord 8:343-8 (2007) PMID:17934868 [description, tumor type]
  Reincke M et al. Molecular adrenocortical tumourigenesis. Eur J Clin Invest 30 Suppl 3:63-8 (2000) PMID:11281372 [description, gene, tumor type]
  Stojadinovic A et al. Adrenocortical adenoma and carcinoma: histopathological and molecular comparative analysis. Mod Pathol 16:742-51 (2003) PMID:12920217 [marker, tumor type]
  Koch CA et al. The molecular pathogenesis of hereditary and sporadic adrenocortical and adrenomedullary tumors. J Clin Endocrinol Metab 87:5367-84 (2002) doi:10.1210/jc.2002-021069
